VU0092273
Type: synthetic organic

Targets:
1. mGlu5 receptor [Grm5] (agonist; pEC50 5.9; rat; PMID 22021324)
2. mGlu5 receptor [Grm5] (allosteric modulator, positive; pEC50 7.5; rat; PMID 22021324)